MYH1: innate immunity interactions
Curated in InnateDB. Organism: Homo sapiens.

MYH1 interacts with STAU1 (physical association). tandem affinity purification, epithelial cell, embryonic kidney cell line, PMID 16049941